Citreorosein
KEGG compound C17810
Also called: omega-Hydroxyemodin

Properties:
  Formula: C15H10O6
  Exact mass: 286.0477
  Mol weight: 286.24

Classification:
  Lipids > PK  Polyketides > PK13 Aromatic polyketides > PK1304 Anthracenes and phenanthrenes

Cross-references:
  CAS: 481-73-2
  PubChem: 96024115
  LIPIDMAPS: LMPK13040023
  KNApSAcK: C00032090
  NIKKAJI: J13.188A
